NHLH1 (nescient helix loop helix 1)
Signalling relations curated in SPIKE. Organism: Homo sapiens.

- Interacts with: CSRP3 (IP) [PMID 16189514]; RBM10 (IP) [PMID 16713569]; CSNK2B (IP) [PMID 16713569]; FHL2 (IP) [PMID 16713569]; LMO2 (IP) [PMID 16189514]